Transport, plasma membrane (Carbohydrates) in an organism that the file does not name
Subsystem of OptFlux repository model iWV1314, a genome-scale metabolic model of an organism that the file does not name. It holds 81 reactions and 12 genes.

1. Tartrate plasma membrane transport (r1961)
   tartrate_C4H5O6 [extracellular] <=> tartrate_C4H5O6 [cytosol]

2. Propanoate plasma membrane transport (r1962)
   propionate_C3H6O2 [extracellular] <=> propionate_C3H6O2 [cytosol]

3. L-Ribulose plasma membrane transport (r1963)
   L-ribulose_C5H10O5 [extracellular] => L-ribulose_C5H10O5 [cytosol]

4. Tagatose plasma membrane transport (r1964)
   tagatose_C6H12O12 [extracellular] => tagatose_C6H12O12 [cytosol]

5. D-Galactonate plasma membrane transport (r1965)
   D-galactonate_C6H12O7 [extracellular] <=> D-galactonate_C6H12O7 [cytosol]

6. D-Glucono-1,5-lactone plasma membrane transport (r1966)
   D-glucono-1,5-lactone_C6H10O6 [extracellular] <=> D-glucono-1,5-lactone_C6H10O6 [cytosol]

7. Galactitol plasma membrane transport (r1967)
   galactitol_C6H14O6 [extracellular] <=> galactitol_C6H14O6 [cytosol]

8. FMN plasma membrane transport (r1968)
   FMN_C17H21N4O9P [extracellular] <=> FMN_C17H21N4O9P [cytosol]

9. D-Gluconate plasma membrane transport (r1960)
   D-gluconate_C6H12O7 [extracellular] <=> D-gluconate_C6H12O7 [cytosol]

10. Riboflavin plasma membrane transport (r1969)
   riboflavin_C17H20N4O6 [extracellular] <=> riboflavin_C17H20N4O6 [cytosol]

11. Glycerol plasma membrane transport (r1952)
   glycerol_C3H8O3 [extracellular] <=> glycerol_C3H8O3 [cytosol]

12. D-Ribulose plasma membrane transport (r1953)
   D-ribulose_C5H10O5 [extracellular] => D-ribulose_C5H10O5 [cytosol]

13. Arabinose plasma membrane transport (r1950)
   D-arabinose_C5H10O5 [extracellular] => D-arabinose_C5H10O5 [cytosol]

14. L-arabinose plasma membrane transport (r1951)
   L-arabinose_C5H10O5 [extracellular] => L-arabinose_C5H10O5 [cytosol]

15. L-Xylulose plasma membrane transport (r1956)
   L-xylulose_C5H10O5 [extracellular] => L-xylulose_C5H10O5 [cytosol]

16. D-Arabitol plasma membrane transport (r1957)
   D-arabinitol_C5H12O5 [extracellular] <=> D-arabinitol_C5H12O5 [cytosol]

17. D-Xylose plasma membrane transport (r1954)
   D-xylose_C5H10O5 [extracellular] => D-xylose_C5H10O5 [cytosol]

18. D-Xylulose plasma membrane transport (r1955)
   D-xylulose_C5H10O5 [extracellular] => D-xylulose_C5H10O5 [cytosol]

19. Lactose plasma membrane transport (r1959)
   lactose_C12H22O11 [extracellular] => lactose_C12H22O11 [cytosol]

20. Xylitol plasma membrane transport (r1958)
   xylitol_C5H12O5 [extracellular] <=> xylitol_C5H12O5 [cytosol]

21. Starch plasma membrane transport (r1980)
   starch [extracellular] => starch [cytosol]

22. Mannan plasma membrane transport (r1981)
   mannans_C6H10O5 [extracellular] => mannans_C6H10O5 [cytosol]

23. Xylan plasma membrane transport (r1982)
   xylans [extracellular] => xylans [cytosol]

24. Cellobiose plasma membrane transport (r1978)
   cellobiose_C12H22O11 [extracellular] <=> cellobiose_C12H22O11 [cytosol]

25. Glycogen plasma membrane transport (r1979)
   glycogen [extracellular] => glycogen [cytosol]

26. Chitosan plasma membrane transport (r1976)
   chitosan [extracellular] => chitosan [cytosol]

27. Chitin plasma membrane transport (r1977)
   chitin [extracellular] <=> chitin [cytosol]

28. 1,3-beta-D-Glucan plasma membrane transport (r1974)
   1,3-beta-D-glucan [extracellular] <=> 1,3-beta-D-glucan [cytosol]

29. Chitobiose plasma membrane transport (r1975)
   chitobiose_C12H24N2O9 [extracellular] => chitobiose_C12H24N2O9 [cytosol]

30. D-Galacturonate plasma membrane transport (r1972)
   D-galacturonate_C6H10O7 [extracellular] <=> D-galacturonate_C6H10O7 [cytosol]

31. Hydrogen peroxide plasma membrane transport (r1973)
   hydrogen peroxide_H2O2 [extracellular] <=> hydrogen peroxide_H2O2 [cytosol]

32. L-Dopa plasma membrane transport (r1970)
   L-dopa_C9H11NO4 [extracellular] <=> L-dopa_C9H11NO4 [cytosol]

33. Dopaquinone plasma membrane transport (r1971)
   L-dopaquinone_C9H9NO4 [extracellular] <=> L-dopaquinone_C9H9NO4 [cytosol]

34. D-Glucose plasma membrane transport (r1902)
   D-glucose_C6H12O6 [extracellular] => D-glucose_C6H12O6 [cytosol]

35. MFS monosaccharide transporter (r1906)
   alpha-D-glucose_C6H12O6 [extracellular] => alpha-D-glucose_C6H12O6 [cytosol]
   Genes: AO090020000696

36. MFS monosaccharide transporter (r1905)
   alpha-D-glucose_C6H12O6 [extracellular] => alpha-D-glucose_C6H12O6 [cytosol]
   Genes: AO090010000126

37. MFS monosaccharide transporter (r1904)
   alpha-D-glucose_C6H12O6 [extracellular] => alpha-D-glucose_C6H12O6 [cytosol]
   Genes: AO090026000494

38. MFS monosaccharide transporter (r1903)
   alpha-D-glucose_C6H12O6 [extracellular] => alpha-D-glucose_C6H12O6 [cytosol]
   Genes: AO090020000259

39. MFS monosaccharide transporter (r1909)
   alpha-D-glucose_C6H12O6 [extracellular] => alpha-D-glucose_C6H12O6 [cytosol]
   Genes: AO090010000470

40. MFS monosaccharide transporter (r1908)
   alpha-D-glucose_C6H12O6 [extracellular] => alpha-D-glucose_C6H12O6 [cytosol]
   Genes: AO090102000255

41. MFS monosaccharide transporter (r1907)
   alpha-D-glucose_C6H12O6 [extracellular] => alpha-D-glucose_C6H12O6 [cytosol]
   Genes: AO090038000167

42. MFS monosaccharide transporter (r1931)
   D-mannose_C6H12O6 [extracellular] => D-mannose_C6H12O6 [cytosol]
   Genes: AO090020000259

43. MFS monosaccharide transporter (r1930)
   D-fructose_C6H12O6 [extracellular] => D-fructose_C6H12O6 [cytosol]
   Genes: AO090010000470

44. MFS monosaccharide transporter (r1933)
   D-mannose_C6H12O6 [extracellular] => D-mannose_C6H12O6 [cytosol]
   Genes: AO090010000126

45. MFS monosaccharide transporter (r1932)
   D-mannose_C6H12O6 [extracellular] => D-mannose_C6H12O6 [cytosol]
   Genes: AO090026000494

46. MFS monosaccharide transporter (r1935)
   D-mannose_C6H12O6 [extracellular] => D-mannose_C6H12O6 [cytosol]
   Genes: AO090038000167

47. MFS monosaccharide transporter (r1934)
   D-mannose_C6H12O6 [extracellular] => D-mannose_C6H12O6 [cytosol]
   Genes: AO090020000696

48. MFS monosaccharide transporter (r1936)
   D-mannose_C6H12O6 [extracellular] => D-mannose_C6H12O6 [cytosol]
   Genes: AO090102000255

49. MFS monosaccharide transporter (r1937)
   D-mannose_C6H12O6 [extracellular] => D-mannose_C6H12O6 [cytosol]
   Genes: AO090010000470

50. Maltase permease (r1938)
   maltose_C12H22O11 [extracellular] => maltose_C12H22O11 [cytosol]
   Genes: AO090038000233

51. Maltase permease (r1939)
   maltose_C12H22O11 [extracellular] => maltose_C12H22O11 [cytosol]
   Genes: AO090103000130

52. Myo-inositol transporter (r1942)
   myo-inositol_C6H12O6 [extracellular] => myo-inositol_C6H12O6 [cytosol]
   Genes: AO090023000988

53. Myo-inositol transporter (r1941)
   myo-inositol_C6H12O6 [extracellular] => myo-inositol_C6H12O6 [cytosol]
   Genes: AO090120000021

54. Maltase permease (r1940)
   maltose_C12H22O11 [extracellular] => maltose_C12H22O11 [cytosol]
   Genes: AO090011000538

55. Mannitol plasma membrane transport (r1946)
   D-mannitol_C6H14O6 [extracellular] <=> D-mannitol_C6H14O6 [cytosol]

56. Ribose plasma membrane transport (r1945)
   D-ribose_C5H10O5 [extracellular] => D-ribose_C5H10O5 [cytosol]

57. Trehalose plasma membrane transport (r1944)
   alpha,alpha-trehalose_C12H22O11 [extracellular] <=> alpha,alpha-trehalose_C12H22O11 [cytosol]

58. Melibiose plasma membrane transport (r1943)
   melibiose_C12H22O11 [extracellular] => melibiose_C12H22O11 [cytosol]

59. Sorbose plasma membrane transport (r1949)
   L-sorbose_C6H12O6 [extracellular] => L-sorbose_C6H12O6 [cytosol]

60. Sorbitol plasma membrane transport (r1947)
   D-sorbitol_C6H14O6 [extracellular] <=> D-sorbitol_C6H14O6 [cytosol]

61. N-acetylglucosamine plasma membrane transport (r1948)
   N-acetyl-D-glucosamine_C8H15NO6 [extracellular] => N-acetyl-D-glucosamine_C8H15NO6 [cytosol]

62. MFS monosaccharide transporter (r1911)
   beta-D-glucose_C6H12O6 [extracellular] => beta-D-glucose_C6H12O6 [cytosol]
   Genes: AO090026000494

63. MFS monosaccharide transporter (r1910)
   beta-D-glucose_C6H12O6 [extracellular] => beta-D-glucose_C6H12O6 [cytosol]
   Genes: AO090020000259

64. MFS monosaccharide transporter (r1913)
   beta-D-glucose_C6H12O6 [extracellular] => beta-D-glucose_C6H12O6 [cytosol]
   Genes: AO090020000696

65. MFS monosaccharide transporter (r1912)
   beta-D-glucose_C6H12O6 [extracellular] => beta-D-glucose_C6H12O6 [cytosol]
   Genes: AO090010000126

66. MFS monosaccharide transporter (r1918)
   D-galactose_C6H12O6 [extracellular] => D-galactose_C6H12O6 [cytosol]
   Genes: AO090026000494

67. MFS monosaccharide transporter (r1919)
   D-galactose_C6H12O6 [extracellular] => D-galactose_C6H12O6 [cytosol]
   Genes: AO090010000126

68. MFS monosaccharide transporter (r1914)
   beta-D-glucose_C6H12O6 [extracellular] => beta-D-glucose_C6H12O6 [cytosol]
   Genes: AO090038000167

69. MFS monosaccharide transporter (r1915)
   beta-D-glucose_C6H12O6 [extracellular] => beta-D-glucose_C6H12O6 [cytosol]
   Genes: AO090102000255

70. MFS monosaccharide transporter (r1916)
   beta-D-glucose_C6H12O6 [extracellular] => beta-D-glucose_C6H12O6 [cytosol]
   Genes: AO090010000470

71. MFS monosaccharide transporter (r1917)
   D-galactose_C6H12O6 [extracellular] => D-galactose_C6H12O6 [cytosol]
   Genes: AO090020000259

72. MFS monosaccharide transporter (r1924)
   D-fructose_C6H12O6 [extracellular] => D-fructose_C6H12O6 [cytosol]
   Genes: AO090020000259

73. MFS monosaccharide transporter (r1923)
   D-galactose_C6H12O6 [extracellular] => D-galactose_C6H12O6 [cytosol]
   Genes: AO090010000470

74. MFS monosaccharide transporter (r1922)
   D-galactose_C6H12O6 [extracellular] => D-galactose_C6H12O6 [cytosol]
   Genes: AO090102000255

75. MFS monosaccharide transporter (r1921)
   D-galactose_C6H12O6 [extracellular] => D-galactose_C6H12O6 [cytosol]
   Genes: AO090038000167

76. MFS monosaccharide transporter (r1920)
   D-galactose_C6H12O6 [extracellular] => D-galactose_C6H12O6 [cytosol]
   Genes: AO090020000696

77. MFS monosaccharide transporter (r1929)
   D-fructose_C6H12O6 [extracellular] => D-fructose_C6H12O6 [cytosol]
   Genes: AO090102000255

78. MFS monosaccharide transporter (r1927)
   D-fructose_C6H12O6 [extracellular] => D-fructose_C6H12O6 [cytosol]
   Genes: AO090020000696

79. MFS monosaccharide transporter (r1928)
   D-fructose_C6H12O6 [extracellular] => D-fructose_C6H12O6 [cytosol]
   Genes: AO090038000167

80. MFS monosaccharide transporter (r1925)
   D-fructose_C6H12O6 [extracellular] => D-fructose_C6H12O6 [cytosol]
   Genes: AO090026000494

81. MFS monosaccharide transporter (r1926)
   D-fructose_C6H12O6 [extracellular] => D-fructose_C6H12O6 [cytosol]
   Genes: AO090010000126

Genes: AO090020000696, AO090010000126, AO090026000494, AO090020000259, AO090010000470, AO090102000255, AO090038000167, AO090038000233, AO090103000130, AO090023000988, AO090120000021, AO090011000538